FGF7P6 (Homo sapiens): relations recorded in Comparative Toxicogenomics Database

FGF7P6 is affected by 17beta-estradiol [PMID 19698761]; N,N-diethyl-m-toluamide [PMID 28991164]; afimoxifene [PMID 19698761]; azoxystrobin [PMID 33512557]; fipronil [PMID 28991164]; levonorgestrel [PMID 19074003]; methylarsonous acid [PMID 22108045]; paracetamol [PMID 29067470]; sodium arsenite [PMID 29301061, 34032870]; testosterone undecanoate [PMID 19074003].